Compound: NADP+ (part 3 of 4)
KEGG compound C00006

Reactions
  Tetradecanoyl-CoA + NADPH + H+ + Oxygen <=> (E)-11-Tetradecenoyl-CoA + NADP+ + 2 H2O (R07216)
  Tetradecanoyl-CoA + NADPH + H+ + Oxygen <=> (Z)-11-Tetradecenoyl-CoA + NADP+ + 2 H2O (R07217)
  S-Adenosyl-L-methionine + Palmatine + 2 NADPH <=> S-Adenosyl-L-homocysteine + Corydaline + 2 NADP+ (R07241, EC 2.1.1.147)
  9 Malonyl-CoA + 11 NADPH + 10 H+ + S-Adenosyl-L-methionine + Acyl-carrier protein <=> Dihydromonacolin L-[acyl-carrier protein] + 9 CoA + 9 CO2 + 11 NADP+ + S-Adenosyl-L-homocysteine + 6 H2O (R07251, EC 2.3.1.161)
  Acetyl-CoA + 3 Malonyl-CoA + NADPH + H+ <=> 6-Methylsalicylate + 4 CoA + 3 CO2 + NADP+ + H2O (R07253, EC 2.3.1.165)
  Alcohol + NADP+ <=> Aldehyde + NADPH + H+ (R07328, EC 1.1.1.2, 1.1.1.71)
  D-Sorbitol + NADP+ <=> L-Sorbose + NADPH + H+ (R07346, EC 1.1.1.289)
  n-Alkanal + NADP+ <=> Alk-2-enal + NADPH + H+ (R07350, EC 1.3.1.102, 1.3.1.74)
  (2R,3R)-Flavan-3-ol + 2 NADP+ <=> Anthocyanidin with a 3-hydroxy group + 2 NADPH + H+ (R07352, EC 1.3.1.77)
  Tetrahydropteridine + NADP+ <=> Dihydropteridine + NADPH + H+ (R07355, EC 1.5.1.34)
  NADPH + H+ + Quinone <=> NADP+ + Hydroquinone (R07359, EC 1.6.5.10, 1.6.5.2)
  Senecionine + NADPH + H+ + Oxygen <=> Senecionine N-oxide + NADP+ + H2O (R07373, EC 1.14.13.101)
  L-Aspartate + NADP+ <=> Iminoaspartate + NADPH + H+ (R07407, EC 1.4.1.21)
  gamma-Glutamyl-gamma-aminobutyraldehyde + NADP+ + H2O <=> 4-(L-gamma-Glutamylamino)butanoate + NADPH + H+ (R07418, EC 1.2.1.99)
  Campest-4-en-3-one + NADPH + H+ <=> 5alpha-Campestan-3-one + NADP+ (R07429, EC 1.3.1.22)
  6-Oxocampestanol + Oxygen + NADPH <=> Cathasterone + NADP+ + H2O (R07430, EC 1.14.13.-)
  4-Hydroxycinnamyl aldehyde + NADPH + H+ <=> 4-Coumaryl alcohol + NADP+ (R07437, EC 1.1.1.195)
  Ferulate + NADPH + H+ + Oxygen <=> 5-Hydroxyferulic acid + NADP+ + H2O (R07440, EC 1.14.13.-)
  Sinapoyl aldehyde + NADP+ + H2O <=> Sinapate + NADPH + H+ (R07442, EC 1.2.1.68)
  (22S)-22-Hydroxycampest-4-en-3-one + NADPH + H+ <=> 22alpha-Hydroxy-5alpha-campestan-3-one + NADP+ (R07447, EC 1.3.1.22)
  Typhasterol + NADPH + H+ + Oxygen <=> Castasterone + NADP+ + H2O (R07470, EC 1.14.-.-)
  6-Deoxotyphasterol + NADPH + H+ + Oxygen <=> 6-Deoxocastasterone + NADP+ + H2O (R07474, EC 1.14.-.-)
  4alpha-Methyl-5alpha-ergosta-8,14,24(28)-trien-3beta-ol + NADPH + H+ <=> 4alpha-Methylfecosterol + NADP+ (R07483, EC 1.3.1.70)
  Isofucosterol + NADPH + H+ <=> beta-Sitosterol + NADP+ (R07488, EC 1.3.1.-)
  beta-Sitosterol + NADPH + H+ + Oxygen <=> Stigmasterol + NADP+ + 2 H2O (R07489, EC 1.14.19.41)
  24-Methylenecholesterol + NADPH + H+ <=> Campesterol + NADP+ (R07493, EC 1.3.1.-)
  4alpha-Methylzymosterol-4-carboxylate + NADP+ <=> 3-Keto-4-methylzymosterol + NADPH + H+ + CO2 (R07494, EC 1.1.1.170)
  3-Keto-4-methylzymosterol + NADPH + H+ <=> 4alpha-Methylzymosterol + NADP+ (R07495, EC 1.1.1.270)
  Zymosterol + NADPH + H+ <=> 5alpha-Cholest-8-en-3beta-ol + NADP+ (R07498, EC 1.3.1.72)
  14-Demethyllanosterol + NADPH + H+ <=> 4,4-Dimethyl-5alpha-cholesta-8-en-3beta-ol + NADP+ (R07499, EC 1.3.1.72)
  5-Dehydroepisterol + NADPH + H+ + Oxygen <=> Ergosta-5,7,22,24(28)-tetraen-3beta-ol + NADP+ + 2 H2O (R07506, EC 1.14.19.41)
  7-Dehydrodesmosterol + NADPH + H+ <=> 7-Dehydrocholesterol + NADP+ (R07507, EC 1.3.1.72)
  7-Aminomethyl-7-carbaguanine + 2 NADP+ <=> 7-Cyano-7-carbaguanine + 2 NADPH + 2 H+ (R07605, EC 1.7.1.13)
  3-Hydroxybenzaldehyde + NADP+ + H2O <=> 3-Hydroxybenzoate + NADPH + H+ (R07666, EC 1.2.1.7)
  L-Galactonate + NADP+ <=> D-Galacturonate + NADPH + H+ (R07676, EC 1.1.1.365, 1.1.1.-)
  Salicylate + NADPH + Oxygen + H+ <=> 2,5-Dihydroxybenzoate + NADP+ + H2O (R07710, EC 1.14.13.172)
  Liquiritigenin + NADPH + H+ + Oxygen <=> 6,7,4'-Trihydroxyflavanone + NADP+ + H2O (R07711, EC 1.14.13.-)
  7,4'-Dihydroxyflavone + 2 NADPH + 2 H+ + Oxygen <=> 2,7,4'-Trihydroxyisoflavanone + 2 NADP+ + H2O (R07714)
  o-Nitrobenzoate + 2 NADPH + 2 H+ <=> o-Hydroxylaminobenzoate + 2 NADP+ + H2O (R07727, EC 1.7.1.-)
  2'-Hydroxydihydrodaidzein + NADPH + H+ <=> 3,9-Dihydroxypterocarpan + NADP+ + H2O (R07728)
  (-)-Vestitone + NADPH + H+ <=> 7,2'-Dihydroxy-4'-methoxy-isoflavanol + NADP+ (R07737, EC 1.1.1.348)
  Medicarpin + NADPH + H+ <=> (-)-Vestitol + NADP+ (R07739, EC 1.23.1.-)
  2',7-Dihydroxy-4',5'-methylenedioxyisoflavone + NADPH + H+ <=> (+)-Sophorol + NADP+ (R07747, EC 1.3.1.45)
  (+)-Sophorol + NADPH + H+ <=> (+)-Maackiain + NADP+ + H2O (R07748)
  2',7-Dihydroxy-4',5'-methylenedioxyisoflavone + NADPH + H+ <=> (-)-Sophorol + NADP+ (R07751, EC 1.3.1.45)
  (-)-Sophorol + NADPH + H+ <=> (-)-Maackiain + NADP+ + H2O (R07752)
  3-Oxostearoyl-CoA + NADPH + H+ <=> 3-Hydroxyoctadecanoyl-CoA + NADP+ (R07759, EC 1.1.1.330)
  (2E)-Octadecenoyl-CoA + NADPH + H+ <=> Stearoyl-CoA + NADP+ (R07761, EC 1.3.1.93)
  3-Oxostearoyl-[acp] + NADPH + H+ <=> (3R)-3-Hydroxyoctadecanoyl-[acyl-carrier protein] + NADP+ (R07763, EC 1.1.1.100, 2.3.1.-)
  Bromoxynil + 2 NADPH + 2 H+ + Oxygen <=> 2,6-Dibromohydroquinone + 2 NADP+ + Hydrogen cyanide + H2O (R07779, EC 1.14.13.50)
  Thiobenzamide + Oxygen + NADPH + H+ <=> Thiobenzamide S-oxide + NADP+ + H2O (R07836, EC 1.14.13.-)
  Thiobenzamide S-oxide + NADPH + H+ + Oxygen <=> Thiobenzamide S,S-dioxide + NADP+ + H2O (R07837, EC 1.14.13.-)
  Caffeine + NADPH + Oxygen + H+ <=> 1,7-Dimethylxanthine + NADP+ + Formaldehyde + H2O (R07939, EC 1.14.13.179, 1.14.14.1)
  Caffeine + NADPH + H+ + Oxygen <=> Theobromine + NADP+ + Formaldehyde + H2O (R07956, EC 1.14.13.178)
  1,7-Dimethylxanthine + NADPH + H+ + Oxygen <=> 7-Methylxanthine + NADP+ + Formaldehyde + H2O (R07958, EC 1.14.13.178)
  1,7-Dimethylxanthine + NADPH + H+ + Oxygen <=> 1-Methylxanthine + NADP+ + Formaldehyde + H2O (R07960, EC 1.13.12.-)
  Theobromine + NADPH + H+ + Oxygen <=> 7-Methylxanthine + NADP+ + Formaldehyde + H2O (R07962, EC 1.14.13.179)
  Theobromine + NADPH + H+ + Oxygen <=> 3-Methylxanthine + NADP+ + Formaldehyde + H2O (R07964, EC 1.13.12.-)
  7-Methylxanthine + NADPH + H+ + Oxygen <=> Xanthine + NADP+ + Formaldehyde + H2O (R07966, EC 1.14.13.128)
  3-Methylxanthine + NADPH + H+ + Oxygen <=> Xanthine + NADP+ + Formaldehyde + H2O (R07968, EC 1.14.13.179)
  1-Methylxanthine + NADPH + H+ + Oxygen <=> Xanthine + NADP+ + Formaldehyde + H2O (R07970, EC 1.14.13.178)
  Caffeine + NADPH + H+ + Oxygen <=> Theophylline + NADP+ + Formaldehyde + H2O (R07972, EC 1.13.12.-)
  Theophylline + NADPH + H+ + Oxygen <=> 3-Methylxanthine + NADP+ + Formaldehyde + H2O (R07974, EC 1.14.13.178)
  Theophylline + NADPH + H+ + Oxygen <=> 1-Methylxanthine + NADP+ + Formaldehyde + H2O (R07976, EC 1.14.13.179)
  5-Deoxyleucopelargonidin + NADP+ <=> Garbanzol + NADPH + H+ (R07998, EC 1.1.1.219)
  Fisetinidol-4beta-ol + NADP+ <=> Fustin + NADPH + H+ (R07999, EC 1.1.1.219)
  Trinitrotoluene + 2 NADPH + 2 H+ <=> 4-Hydroxylamino-2,6-dinitrotoluene + 2 NADP+ + H2O (R08014, EC 1.-.-.-)
  4-Hydroxylamino-2,6-dinitrotoluene + 2 NADPH + 2 H+ <=> 2,4-Dihydroxylamino-6-nitrotoluene + 2 NADP+ + H2O (R08015, EC 1.7.1.-)
  2,4-Dihydroxylamino-6-nitrotoluene + NADPH + H+ <=> 4-Amino-2-hydroxylamino-6-nitrotoluene + NADP+ + H2O (R08016, EC 1.7.1.-)
  4-Hydroxylamino-2,6-dinitrotoluene + NADPH + H+ <=> 4-Amino-2,6-dinitrotoluene + NADP+ + H2O (R08019, EC 1.7.1.-)
  5,10-Methylenetetrahydromethanopterin + NADP+ <=> 5,10-Methenyltetrahydromethanopterin + NADPH (R08059, EC 1.5.1.-)
  Nerol + NADP+ <=> cis-Citral + NADPH + H+ (R08083, EC 1.1.1.183)
  beta-Citronellol + NADP+ <=> (R)-(+)-Citronellal + NADPH + H+ (R08084, EC 1.1.1.183)
  (-)-Citronellol + NADP+ <=> (S)-(-)-Citronellal + NADPH + H+ (R08085, EC 1.1.1.183)
  Indole-3-acetaldehyde oxime + L-Cysteine + NADPH + Oxygen + H+ <=> S-(Indolylmethylthiohydroximoyl)-L-cysteine + NADP+ + 2 H2O (R08168, EC 1.14.14.45)
  1,5-Anhydro-D-mannitol + NADP+ <=> 1,5-Anhydro-D-fructose + NADPH + H+ (R08194, EC 1.1.1.292)
  Chlorophyllide + Oxygen + NADPH + H+ <=> 7(1)-Hydroxychlorophyllide a + H2O + NADP+ (R08203, EC 1.14.13.122)
  7(1)-Hydroxychlorophyllide a + Oxygen + NADPH + H+ <=> Chlorophyllide b + 2 H2O + NADP+ (R08204, EC 1.14.13.122)
  Androstenedione + NADPH + H+ + Oxygen <=> Testololactone + NADP+ + H2O (R08205, EC 1.14.13.54)
  17alpha-Hydroxyprogesterone + NADPH + H+ + Oxygen <=> Androstenedione + Acetate + NADP+ + H2O (R08206, EC 1.14.13.54)
  Tetrahydrobiopterin + 2 NADP+ <=> 6-Pyruvoyltetrahydropterin + 2 NADPH + 2 H+ (R08208, EC 1.1.1.153)
  5-FU + NADPH + H+ <=> 5,6-Dihydro-5-fluorouracil + NADP+ (R08226, EC 1.3.1.2)
  Tamoxifen + Oxygen + NADPH + H+ <=> Tamoxifen N-oxide + NADP+ + H2O (R08266, EC 1.14.13.8)
  Tamoxifen + NADPH + Oxygen + H+ <=> Hydroxytamoxifen + NADP+ + H2O (R08267, EC 1.14.14.1, 1.14.14.-)
  N-Desmethyltamoxifen + NADPH + Oxygen + H+ <=> Endoxifen + NADP+ + H2O (R08270, EC 1.14.14.1)
  Tamoxifen + NADPH + Oxygen + H+ <=> alpha-Hydroxytamoxifen + NADP+ + H2O (R08271, EC 1.14.14.-)
  N-Desmethyltamoxifen + NADPH + H+ + Oxygen <=> alpha-Hydroxy-N-desmethyltamoxifen + H2O + NADP+ (R08274, EC 1.14.14.-)
  Cyclophosphamide + NADPH + H+ + Oxygen <=> 4-Hydroxycyclophosphamide + NADP+ + H2O (R08275, EC 1.14.14.-)
  Aldophosphamide + NADP+ + H2O <=> Carboxyphosphamide + NADPH + H+ (R08283, EC 1.2.1.5)
  Ifosfamide + NADPH + H+ + Oxygen <=> 4-Hydroxyifosfamide + NADP+ + H2O (R08285, EC 1.14.14.-)
  Lidocaine + NADPH + Oxygen + H+ <=> 3-Hydroxylidocaine + NADP+ + H2O (R08294, EC 1.14.14.1, 1.14.14.-)
  Felbamate + NADPH + H+ + Oxygen <=> p-Hydroxyfelbamate + NADP+ + H2O (R08303, EC 1.14.14.-)
  Felbamate + NADPH + H+ + Oxygen <=> 2-Hydroxyfelbamate + NADP+ + H2O (R08304, EC 1.14.14.-)
  Carbamazepine + NADPH + H+ + Oxygen <=> Carbamazepine-10,11-epoxide + NADP+ + H2O (R08312, EC 1.14.14.1, 1.14.14.-)
  Carbamazepine + NADPH + H+ + Oxygen <=> 3-Hydroxycarbamazepine + NADP+ + H2O (R08313, EC 1.14.14.-)
  Valproic acid + NADPH + H+ + Oxygen <=> 4-Hydroxyvalproic acid + NADP+ + H2O (R08325, EC 1.14.14.-)
  Valproic acid + NADPH + H+ + Oxygen <=> 5-Hydroxyvalproic acid + NADP+ + H2O (R08326, EC 1.14.14.-)
  Valproic acid + NADPH + H+ + Oxygen <=> 3-Hydroxyvalproic acid + NADP+ + H2O (R08327, EC 1.14.14.-)
  Bis(glutathionyl)spermine + NADP+ <=> Bis(glutathionyl)spermine disulfide + NADPH + H+ (R08356, EC 1.8.1.12)
  Homotrypanothione + NADP+ <=> Homotrypanothione disulfide + NADPH + H+ (R08357, EC 1.8.1.12)
  Retinol + NADP+ <=> Retinal + NADPH + H+ (R08379, EC 1.1.1.300, 1.1.1.-)
  11-cis-Retinol + NADP+ <=> 11-cis-Retinal + NADPH + H+ (R08380, EC 1.1.1.-)
  9-cis-Retinol + NADP+ <=> 9-cis-Retinal + NADPH + H+ (R08383, EC 1.1.1.-)
  Retinoate + NADPH + H+ + Oxygen <=> all-trans-5,6-Epoxyretinoic acid + NADP+ + H2O (R08391, EC 1.14.14.1, 1.14.14.-)
  N-Demethylnarwedine + NADPH <=> Norgalanthamine + NADP+ (R08442, EC 1.1.1.-)
  (S)-Autumnaline + NADPH + Oxygen + H+ <=> Isoandrocymbine + NADP+ + 2 H2O (R08448, EC 1.14.21.-)
  Cinchoninone + NADPH + H+ <=> Cinchonine + NADP+ (R08492)
  Quinidinone + NADPH + H+ <=> Quinidine + NADP+ (R08494)
  (6E)-8-Hydroxygeraniol + 2 NADP+ <=> (6E)-8-Oxogeranial + 2 NADPH + 2 H+ (R08499, EC 1.1.1.324)
  gamma-Coniceine + NADPH + H+ <=> Coniine + NADP+ (R08510, EC 1.5.1.-)
  NADPH + 2 Ferricytochrome b5 <=> NADP+ + 2 Ferrocytochrome b5 (R08539, EC 1.6.2.4)
  [Oxidized NADPH---hemoprotein reductase] + NADPH + H+ <=> [Reduced NADPH---hemoprotein reductase] + NADP+ (R08551, EC 1.6.2.4)
  Choline + NADP+ <=> Betaine aldehyde + NADPH + H+ (R08558, EC 1.1.1.1)
  Cinchoninone + NADPH + H+ <=> Cinchonidine + NADP+ (R08561)
  Quinidinone + NADPH + H+ <=> Quinine + NADP+ (R08562)
  Cinchonidinone + NADPH + H+ <=> Cinchonidine + NADP+ (R08563)
  D-Threitol + NADP+ <=> D-Erythrulose + NADPH + H+ (R08573, EC 1.1.1.162)
  Tryptamine + Oxygen + NADPH <=> N-Hydroxyl-tryptamine + H2O + NADP+ (R08604, EC 1.14.13.-)
  Indole-3-acetaldehyde oxime + NADPH + Oxygen + H+ <=> Indole-3-acetaldoxime N-oxide + NADP+ + H2O (R08607, EC 1.14.14.45, 1.14.-.-)
  D-Fructose + NADP+ <=> 5-Dehydro-D-fructose + NADPH + H+ (R08651, EC 1.1.1.124)
  (Z)-Phenylacetaldehyde oxime + L-Cysteine + NADPH + Oxygen + H+ <=> S-(Phenylacetothiohydroximoyl)-L-cysteine + NADP+ + 2 H2O (R08653, EC 1.14.-.-)
  L-Homophenylalanine + 2 Oxygen + 2 NADPH + 2 H+ <=> 3-Phenylpropionaldoxim + 2 NADP+ + CO2 + 3 H2O (R08655, EC 1.14.13.-)
  (Z)-4-Hydroxyphenylacetaldehyde oxime + Oxygen + NADPH + L-Cysteine + H+ <=> S-(Hydroxyphenylacetothiohydroximoyl)-L-cysteine + NADP+ + 2 H2O (R08659, EC 1.14.-.-)
  L-Leucine + 2 Oxygen + 2 NADPH + 2 H+ <=> 3-Methylbutyraldehyde oxime + 3 H2O + 2 NADP+ + CO2 (R08664, EC 1.14.13.-)
  Amino acid + 2 Oxygen + 2 NADPH + 2 H+ <=> Aldoxime + 2 NADP+ + 3 H2O + CO2 (R08684, EC 1.14.13.-)
  Aldoxime + NADPH + Oxygen + L-Cysteine + H+ <=> S-Alkyl-thiohydroximate + NADP+ + 2 H2O (R08685, EC 1.14.-.-)
  UDP-4-keto-rhamnose + NADPH + H+ <=> UDP-L-rhamnose + NADP+ (R08705, EC 1.1.1.-)
  CDP-4-dehydro-3,6-dideoxy-D-glucose epimer + NADPH + H+ <=> CDP-ascarylose + NADP+ (R08710, EC 1.1.1.-)
  CDP-4-dehydro-3,6-dideoxy-D-glucose + NADPH + H+ <=> CDP-abequose + NADP+ (R08711, EC 1.1.1.341, 4.2.1.-)
  7alpha,26-Dihydroxy-4-cholesten-3-one + 2 Oxygen + 2 NADPH + 2 H+ <=> 7alpha-Hydroxy-3-oxo-4-cholestenoate + 2 NADP+ + 3 H2O (R08725)
  Cholest-5-ene-3beta,26-diol + 2 Oxygen + 2 NADPH + 2 H+ <=> 3beta-Hydroxy-5-cholestenoate + 2 NADP+ + 3 H2O (R08726)
  3beta-Hydroxy-5-cholestenoate + Oxygen + NADPH + H+ <=> 3beta,7alpha-Dihydroxy-5-cholestenoate + NADP+ + H2O (R08727, EC 1.14.14.29)
  Geranylgeranyl diphosphate + NADPH + H+ <=> Dihydrogeranylgeranyl diphosphate + NADP+ (R08754, EC 1.3.1.-)
  Dihydrogeranylgeranyl diphosphate + NADPH + H+ <=> Tetrahydrogeranylgeranyl diphosphate + NADP+ (R08755, EC 1.3.1.-)
  Tetrahydrogeranylgeranyl diphosphate + NADPH + H+ <=> Phytyl diphosphate + NADP+ (R08756, EC 1.3.1.-)
  2-Polyprenylphenol + NADPH + H+ + Oxygen <=> 2-Polyprenyl-6-hydroxyphenol + NADP+ + H2O (R08768, EC 1.14.13.240, 1.14.13.-)
  Benzoate + NADPH + Oxygen <=> Salicylate + NADP+ + H2O (R08838, EC 1.14.13.-)
  Phosphonoacetaldehyde + NADPH + H+ <=> 2-Hydroxyethylphosphonate + NADP+ (R08861)
  2-Dehydro-L-idonate + NADP+ <=> 2,5-Didehydro-D-gluconate + NADPH + H+ (R08878, EC 1.1.1.274, 1.1.1.346)
  5-Dehydro-D-gluconate + NADP+ <=> 2,5-Didehydro-D-gluconate + NADPH + H+ (R08879, EC 1.1.1.215)
  L-Idonate + NADP+ <=> 2-Dehydro-L-idonate + NADPH + H+ (R08880, EC 1.1.1.215)
  7(1)-Hydroxychlorophyllide a + NADP+ <=> Chlorophyllide b + NADPH + H+ (R08915, EC 1.1.1.294)
  3beta-Hydroxy-9beta-pimara-7,15-diene-19,6beta-olide + NADP+ <=> Momilactone A + NADPH + H+ (R08917, EC 1.1.1.295)
  (-)-Menthone + NADPH + H+ + Oxygen <=> (4R,7S)-7-Isopropyl-4-methyloxepan-2-one + NADP+ + H2O (R08925, EC 1.14.13.105)
  dTDP-L-rhamnose + NADP+ <=> dTDP-4-oxo-6-deoxy-D-glucose + NADPH + H+ (R08935, EC 1.1.1.-)
  Pregnenolone + NADPH + H+ + Oxygen <=> 7alpha-Hydroxypregnenolone + NADP+ + H2O (R08943, EC 1.14.14.29)
  11-Deoxycorticosterone + NADPH + H+ <=> 5alpha-Dihydrodeoxycorticosterone + NADP+ (R08954, EC 1.3.1.22)
  5alpha-Dihydrodeoxycorticosterone + NADPH + H+ <=> Allotetrahydrodeoxycorticosterone + NADP+ (R08955, EC 1.1.1.213)
  5alpha-Pregnane-3,20-dione + NADPH + H+ <=> Allopregnanolone + NADP+ (R08957, EC 1.1.1.213)
  5alpha-Pregnan-20alpha-ol-3-one + NADP+ <=> 5alpha-Pregnane-3,20-dione + NADPH + H+ (R08958, EC 1.1.1.149)
  5alpha-Pregnane-3alpha,20alpha-diol + NADP+ <=> Allopregnanolone + NADPH + H+ (R08959, EC 1.1.1.149)
  5alpha-Pregnan-20alpha-ol-3-one + NADPH + H+ <=> 5alpha-Pregnane-3alpha,20alpha-diol + NADP+ (R08960, EC 1.1.1.213)
  Androstan-3alpha,17beta-diol + NADP+ <=> Dihydrotestosterone + NADPH + H+ (R08963, EC 1.1.1.357, 1.1.1.50)
  11beta,17beta-Dihydroxy-4-androsten-3-one + NADP+ <=> 11beta-Hydroxyandrost-4-ene-3,17-dione + NADPH + H+ (R08980, EC 1.1.1.62)
  Psoralen + NADPH + Oxygen + H+ <=> Bergaptol + NADP+ + H2O (R08998, EC 1.14.13.-)
  Psoralen + NADPH + Oxygen + H+ <=> Xanthotoxol + NADP+ + H2O (R08999, EC 1.14.14.-)
  7(1)-Hydroxychlorophyll a + NADP+ <=> Chlorophyll b + NADPH + H+ (R09070, EC 1.1.1.294)
  Putrescine + L-Aspartate 4-semialdehyde + NADPH + H+ <=> Carboxyspermidine + H2O + NADP+ (R09079, EC 1.5.1.43)
  1,3-Diaminopropane + L-Aspartate 4-semialdehyde + NADPH + H+ <=> Carboxynorspermidine + H2O + NADP+ (R09080, EC 1.5.1.43)
  1,2,3,4-Tetrachlorobenzene + Oxygen + NADPH + H+ <=> cis-Chlorobenzene dihydrodiol + NADP+ (R09131, EC 1.14.12.-)
  cis-Chlorobenzene dihydrodiol + NADP+ <=> Tetrachlorocatechol + NADPH + H+ (R09133, EC 1.3.1.-)
  2,3,5-Trichloromaleylacetate + 2 NADPH + 2 H+ <=> 2,4-Dichloro-3-oxoadipate + 2 NADP+ + Hydrochloric acid (R09138, EC 1.3.1.32)
  6-Methylpretetramide + 2 NADPH + 2 H+ + 2 Oxygen <=> 4-Keto-anhydrotetracycline + 2 NADP+ + 2 H2O (R09190, EC 1.14.13.232, 1.14.13.233)
  5a,11a-Dehydrotetracycline + NADPH + H+ + Oxygen <=> 5a,11a-Dehydrooxytetracycline + NADP+ + H2O (R09198, EC 1.14.13.234)
  4-Methyl-5-nitrocatechol + NADPH + Oxygen + H+ <=> 2-Hydroxy-5-methylquinone + NADP+ + Nitrite + H2O (R09234, EC 1.14.13.210)
  2-Amino-4-nitrotoluene + 3 NADPH + 3 H+ <=> 2,4-Diaminotoluene + 3 NADP+ + 2 H2O (R09240, EC 1.7.1.-)
  2,4-Dinitrotoluene + 3 NADPH + 3 H+ <=> 2-Amino-4-nitrotoluene + 3 NADP+ + 2 H2O (R09241, EC 1.7.1.-)
  2,4-Dinitrotoluene + 3 NADPH + 3 H+ <=> 4-Amino-2-nitrotoluene + 3 NADP+ + 2 H2O (R09242, EC 1.7.1.-)
  4-Amino-2-nitrotoluene + 3 NADPH + 3 H+ <=> 2,4-Diaminotoluene + 3 NADP+ + 2 H2O (R09243, EC 1.7.1.-)
  7,9,12-Octaketide intermediate 1 + NADPH + H+ <=> 7,9,12-Octaketide intermediate 2 + NADP+ (R09262, EC 1.1.1.-)
  7,9,12-Decaketide intermediate 1 + NADPH + H+ <=> 7,9,12-Decaketide intermediate 2 + NADP+ (R09263, EC 1.1.1.-)
  7,9,12-Decaketide intermediate 4 + NADPH + H+ <=> 7,9,12-Decaketide intermediate 5 + NADP+ (R09264, EC 1.1.1.-)
  5,5'-Dehydrodivanillate + Oxygen + NADPH + H+ <=> 2,2',3-Trihydroxy-3'-methoxy-5,5'-dicarboxybiphenyl + NADP+ + H2O + Formaldehyde (R09275)
  Succinyl-CoA + NADPH + H+ <=> Succinate semialdehyde + NADP+ + CoA (R09280, EC 1.2.1.76)
  4-Hydroxybutanoic acid + NADP+ <=> Succinate semialdehyde + H+ + NADPH (R09281, EC 1.1.1.-)
  3-Hydroxypropanoate + NADP+ <=> 3-Oxopropanoate + NADPH + H+ (R09289, EC 1.1.1.298, 1.1.1.-)
  (2S)-Ethylmalonyl-CoA + NADP+ <=> Crotonoyl-CoA + CO2 + NADPH + H+ (R09291, EC 1.3.1.85)
  Octaketide bicyclic intermediate + NADPH + H+ <=> (S)-Chiral alcohol + NADP+ (R09306, EC 1.1.1.-)
  Octaketide bicyclic intermediate + NADPH + H+ <=> (R)-Chiral alcohol + NADP+ (R09309, EC 1.1.1.-)
  Nogalaviketone + NADPH + H+ <=> Nogalavinone + NADP+ (R09329, EC 1.1.1.-)
  Premithramycin B + NADPH + H+ + Oxygen <=> Mithramycin DK + NADP+ + CO2 (R09353, EC 1.14.13.-)
  2 NADPH + 2 H+ + Methylselenic acid <=> 2 NADP+ + 2 H2O + Methaneselenol (R09372, EC 1.8.1.9)
  2,5-Diamino-6-(5-phospho-D-ribosylamino)pyrimidin-4(3H)-one + NADPH + H+ <=> 2,5-Diamino-6-(5-phospho-D-ribitylamino)pyrimidin-4(3H)-one + NADP+ (R09376, EC 1.1.1.302)
  (S)-Limonene + NADPH + Oxygen + H+ <=> (4S)-Limonene-1,2-epoxide + NADP+ + H2O (R09389, EC 1.14.13.107)
  (1R,4S)-1-Hydroxy-2-oxolimonene + NADPH + Oxygen + H+ <=> (4S)-7-Hydroxy-4-isopropenyl-7-methyl-2-oxo-oxepanone + NADP+ + H2O (R09390, EC 1.14.13.105)
  (R)-Limonene + NADPH + Oxygen + H+ <=> Limonene-1,2-epoxide + NADP+ + H2O (R09393, EC 1.14.13.107)
  Aflatoxin B1 + Oxygen + NADPH + H+ <=> Aflatoxin Q1 + H2O + NADP+ (R09404, EC 1.14.14.1, 1.14.14.-)
  Aflatoxin B1 + Oxygen + NADPH + H+ <=> Aflatoxin M1 + H2O + NADP+ (R09405, EC 1.14.14.1)
  Aflatoxin M1 + Oxygen + NADPH + H+ <=> Aflatoxin-M1-8,9-epoxide + H2O + NADP+ (R09406, EC 1.14.14.1)
  Aflatoxin B1 + Oxygen + NADPH + H+ <=> Aflatoxin B1-endo-8,9-epoxide + H2O + NADP+ (R09407, EC 1.14.14.1)
  Aflatoxin B1 + Oxygen + NADPH + H+ <=> Aflatoxin B1-exo-8,9-epoxide + H2O + NADP+ (R09408, EC 1.14.14.1, 1.14.14.-)
  7,12-Dimethylbenz[a]anthracene + Oxygen + NADPH + H+ <=> 1a,11b-Dihydro-4,9-dimethylbenz[a]anthra[3,4-b]oxirene + H2O + NADP+ (R09416, EC 1.14.14.1)
  trans-3,4-Dihydro-3,4-dihydroxy-7,12-dimethylbenz[a]anthracene + Oxygen + NADPH + H+ <=> (1aalpha,2beta,3alpha,11calpha)-1a,2,3,11c-Tetrahydro-6,11-dimethylbenzo[6,7]phenanthro[3,4-b]oxirene-2,3-diol + H2O + NADP+ (R09418, EC 1.14.14.1)
  4-(N-Nitrosomethylamino)-1-(3-pyridyl)-1-butanone + NADPH + H+ <=> 4-(Methylnitrosamino)-1-(3-pyridyl)-1-butanol + NADP+ (R09420, EC 1.1.1.146, 1.1.1.184)
  4-(N-Nitrosomethylamino)-1-(3-pyridyl)-1-butanone + Oxygen + NADPH + H+ <=> 4-[(Hydroxymethyl)nitrosoamino]-1-(3-pyridinyl)-1-butanone + H2O + NADP+ (R09421, EC 1.14.14.1, 1.14.14.-)
  4-(N-Nitrosomethylamino)-1-(3-pyridyl)-1-butanone + Oxygen + NADPH + H+ <=> 4-Hydroxy-4-(methylnitrosoamino)-1-(3-pyridinyl)-1-butanone + H2O + NADP+ (R09423, EC 1.14.14.1, 1.14.14.-)
  4-(Methylnitrosamino)-1-(3-pyridyl)-1-butanol + Oxygen + NADPH + H+ <=> 1-(Methylnitrosoamino)-4-(3-pyridinyl)-1,4-butanediol + H2O + NADP+ (R09424, EC 1.14.14.1, 1.14.14.-)
  4-(Methylnitrosamino)-1-(3-pyridyl)-1-butanol + Oxygen + NADPH + H+ <=> alpha-[3-[(Hydroxymethyl)nitrosoamino]propyl]-3-pyridinemethanol + H2O + NADP+ (R09425, EC 1.14.14.1, 1.14.14.-)
  7,12-Dimethylbenz[a]anthracene + Oxygen + NADPH + H+ <=> 7-Hydroxymethyl-12-methylbenz[a]anthracene + H2O + NADP+ (R09441, EC 1.14.14.-)
  7,12-Dimethylbenz[a]anthracene + Oxygen + NADPH + H+ <=> 7,12-Dimethylbenz[a]anthracene 5,6-oxide + H2O + NADP+ (R09442, EC 1.14.14.1)
  2 Nitric oxide + NADPH + H+ <=> Nitrous oxide + NADP+ + H2O (R09446, EC 1.7.1.14)
  trans-2,3-Dehydroacyl-CoA + NADPH + H+ <=> Long-chain acyl-CoA + NADP+ (R09449, EC 1.3.1.93)
  9,10-Epoxystearate + NADPH + Oxygen + H+ <=> 9,10-Epoxy-18-hydroxystearate + NADP+ + H2O (R09453, EC 1.14.-.-)
  Docosanoic acid + NADPH + Oxygen + H+ <=> 22-Hydroxydocosanoate + NADP+ + H2O (R09454, EC 1.14.-.-)
  16-Hydroxypalmitate + NADPH + Oxygen + H+ <=> 10,16-Dihydroxyhexadecanoic acid + NADP+ + H2O (R09460, EC 1.14.-.-)
  9,10-Dihydroxystearate + NADPH + Oxygen + H+ <=> 9,10,18-Trihydroxystearate + NADP+ + H2O (R09461, EC 1.14.-.-)
  Long-chain acyl-CoA + 2 NADPH + 2 H+ <=> Primary alcohol + 2 NADP+ + CoA (R09470, EC 1.2.1.84)
  Long-chain aldehyde + Acyl-carrier protein + NADP+ <=> Long-chain acyl-[acyl-carrier protein] + NADPH + H+ (R09485, EC 1.2.1.80)
  Carbazole + NADPH + H+ + Oxygen <=> 2'-Aminobiphenyl-2,3-diol + NADP+ (R09512, EC 1.14.12.22)
  FAD + NADPH + H+ <=> FADH2 + NADP+ (R09520, EC 1.5.1.30, 1.5.1.45)
  L-Tyrosine + NADP+ + Iodide <=> 3-Iodo-L-tyrosine + NADPH (R09521, EC 1.21.1.1)
  3-Iodo-L-tyrosine + NADP+ + Iodide <=> 3,5-Diiodo-L-tyrosine + NADPH (R09522, EC 1.21.1.1)
  2 Fe2+ + NADP+ + H+ <=> 2 Fe3+ + NADPH (R09541, EC 1.16.1.9)
  3,4-Didehydroadipyl-CoA semialdehyde + NADP+ + H2O <=> 3,4-Didehydroadipyl-CoA + NADPH + H+ (R09554, EC 1.2.1.77)
  Benzoyl-CoA + NADPH + H+ + Oxygen <=> 2,3-Epoxy-2,3-dihydrobenzoyl-CoA + NADP+ + H2O (R09555, EC 1.14.13.208)
  Sulfoacetaldehyde + CoA + NADP+ <=> Sulfoacetyl-CoA + NADPH + H+ (R09557, EC 1.2.1.81)
  Butanoyl-CoA + NADP+ <=> Crotonoyl-CoA + NADPH + H+ (R09738, EC 1.3.1.86)
  Reduced coenzyme F420 + NADP+ <=> Coenzyme F420 + NADPH + H+ (R09749, EC 1.5.1.40)
  Versicolorone + NADP+ <=> 1'-Hydroxyversicolorone + NADPH + H+ (R09756, EC 1.1.1.353)
  LysW-gamma-L-alpha-aminoadipyl 6-phosphate + NADPH + H+ <=> LysW-gamma-L-alpha-aminoadipate 6-semialdehyde + NADP+ + Orthophosphate (R09777, EC 1.2.1.103)
  Raucaffrinoline + NADP+ <=> Perakine + NADPH + H+ (R09806, EC 1.1.1.317)
  1-Hydroxy-2-naphthoate + NADPH + H+ + Oxygen <=> Naphthalene-1,2-diol + NADP+ + H2O + CO2 (R09818, EC 1.14.13.135)
  3-Oxo-5,6-dehydrosuberyl-CoA semialdehyde + NADP+ + H2O <=> 3-Oxo-5,6-dehydrosuberyl-CoA + NADPH + H+ (R09820, EC 1.2.1.91)
  Phenylacetyl-CoA + Oxygen + NADPH + H+ <=> 2-(1,2-Epoxy-1,2-dihydrophenyl)acetyl-CoA + H2O + NADP+ (R09838, EC 1.14.13.149)
  Taxa-4(20),11(12)-dien-5alpha-acetoxy-10beta-ol + Oxygen + NADPH + H+ <=> 10beta,14beta-Dihydroxytaxa-4(20),11-dien-5alpha-yl acetate + NADP+ + H2O (R09867, EC 1.14.13.146)
  (6E)-8-Hydroxygeraniol + NADP+ <=> (6E)-8-Hydroxygeranial + NADPH + H+ (R09926, EC 1.1.1.324)
  (6E)-8-Hydroxygeranial + NADP+ <=> (6E)-8-Oxogeranial + NADPH + H+ (R09927, EC 1.1.1.324)
  (6E)-8-Hydroxygeraniol + NADP+ <=> (6E)-8-Oxogeraniol + NADPH + H+ (R09928, EC 1.1.1.324)
  (6E)-8-Oxogeraniol + NADP+ <=> (6E)-8-Oxogeranial + NADPH + H+ (R09929, EC 1.1.1.324)
  Eugenol + Carboxylate + NADP+ <=> Coniferyl ester + NADPH + H+ (R09930, EC 1.1.1.318)
  Isoeugenol + Acetate + NADP+ <=> Coniferyl acetate + NADPH + H+ (R09931, EC 1.1.1.319)
  (S)-Benzoin + NADP+ <=> Benzil + NADPH + H+ (R09932, EC 1.1.1.320)
  (R)-Benzoin + NADP+ <=> Benzil + NADPH + H+ (R09933, EC 1.1.1.321)
  (+)-Sabinene + NADPH + H+ + Oxygen <=> (+)-cis-Sabinol + NADP+ + H2O (R09935, EC 1.14.13.153)
  scyllo-Inositol + NADP+ <=> 2,4,6/3,5-Pentahydroxycyclohexanone + NADPH + H+ (R09954, EC 1.1.1.371, 1.1.1.-)
  (-)-endo-Fenchol + NADP+ <=> (1S,4R)-(+)-Fenchone + NADPH + H+ (R09985, EC 1.1.1.322)
  (+)-Thujan-3-ol + NADP+ <=> (+)-Thujan-3-one + NADPH + H+ (R09987, EC 1.1.1.323)
  L-threo-7,8-Dihydrobiopterin + NADP+ <=> Sepiapterin + NADPH + H+ (R09989, EC 1.1.1.325)
  L-threo-Tetrahydrobiopterin + 2 NADP+ <=> 6-Pyruvoyltetrahydropterin + 2 NADPH + 2 H+ (R09990, EC 1.1.1.325)
  (Z)-2-Methylbutanal oxime + NADPH + H+ + Oxygen <=> (2R)-2-Hydroxy-2-methylbutanenitrile + NADP+ + 2 H2O (R10036)
  (Z)-2-Methylpropanal oxime + NADPH + H+ + Oxygen <=> Acetone cyanohydrin + NADP+ + 2 H2O (R10038)
  [(1R)-2,2,3-Trimethyl-5-oxocyclopent-3-enyl]acetyl-CoA + Oxygen + NADPH + H+ <=> [(2R)-3,3,4-Trimethyl-6-oxo-3,6-dihydro-1H-pyran-2-yl]acetyl-CoA + NADP+ + H2O (R10044, EC 1.14.13.160)
  (+)-Camphor + NADPH + H+ + Oxygen <=> (+)-6-exo-Hydroxycamphor + NADP+ + H2O (R10045, EC 1.14.13.161)
  L-Tyrosine + 2 NADP+ + 2 Iodide <=> 3,5-Diiodo-L-tyrosine + 2 NADPH (R10059, EC 1.21.1.1)
  Magnesium protoporphyrin monomethyl ester + 3 NADPH + 3 H+ + 3 Oxygen <=> Divinylprotochlorophyllide + 3 NADP+ + 5 H2O (R10068, EC 1.14.13.81)
  (11R)-Dihydroartemisinic aldehyde + NADP+ <=> Artemisinic aldehyde + NADPH + H+ (R10075, EC 1.3.1.92)
  Chlorophyllide + 2 Oxygen + 2 NADPH + 2 H+ <=> Chlorophyllide b + 3 H2O + 2 NADP+ (R10080, EC 1.14.13.122)
  Long-chain acyl-CoA + 2 NADPH + 2 H+ <=> Long-chain alcohol + 2 NADP+ + CoA (R10104, EC 1.2.1.84)
  4-Oxo-1-(3-pyridyl)-1-butanone + NADP+ + H2O <=> 3-Succinoylpyridine + NADPH + H+ (R10105, EC 1.2.1.83)
  Ecgonine methyl ester + NADP+ <=> Ecgonone methyl ester + NADPH + H+ (R10114, EC 1.1.1.334)
  3-Ketoglutaryl-[acp] methyl ester + NADPH + H+ <=> 3-Hydroxyglutaryl-[acp] methyl ester + NADP+ (R10116, EC 1.1.1.100)
  Enoylglutaryl-[acp] methyl ester + NADPH + H+ <=> Glutaryl-[acp] methyl ester + NADP+ (R10118, EC 1.3.1.10)
  3-Ketopimeloyl-[acp] methyl ester + NADPH + H+ <=> 3-Hydroxypimeloyl-[acp] methyl ester + NADP+ (R10120, EC 1.1.1.100)
  Enoylpimeloyl-[acp] methyl ester + NADPH + H+ <=> Pimeloyl-[acyl-carrier protein] methyl ester + NADP+ (R10122, EC 1.3.1.10)
  Biotin sulfoxide + NADPH + H+ <=> Biotin + NADP+ + H2O (R10127, EC 1.-.-.-)
  2-Deoxy-scyllo-inosamine + NADP+ <=> 3-Amino-2,3-dideoxy-scyllo-inosose + NADPH + H+ (R10130, EC 1.1.1.329)
  3,3'-Bipyridine-2,2',5,5',6,6'-hexol + NADP+ <=> Blue pigment + NADPH + H+ (R10132, EC 1.1.1.328)
  1-Deoxy-11-oxopentalenate + NADPH + H+ + Oxygen <=> Pentalenolactone D + NADP+ + H2O (R10154, EC 1.14.13.170)
  1-Deoxy-11-oxopentalenate + NADPH + H+ + Oxygen <=> Neopentalenolactone D + NADP+ + H2O (R10155, EC 1.14.13.171)
  2 Reduced adrenal ferredoxin + NADP+ + H+ <=> 2 Oxidized adrenal ferredoxin + NADPH (R10159, EC 1.18.1.2, 1.18.1.6)
  Indolepyruvate + NADPH + H+ + Oxygen <=> Indole-3-acetate + NADP+ + H2O + CO2 (R10181, EC 1.14.13.168)
  C30 Botryococcene + NADP+ + Diphosphate <=> Presqualene diphosphate + NADPH + H+ (R10194, EC 1.3.1.97)
  Lariciresinol + NADP+ <=> (+)-Pinoresinol + NADPH + H+ (R10225, EC 1.23.1.1)
  Secoisolariciresinol + NADP+ <=> Lariciresinol + NADPH + H+ (R10226, EC 1.23.1.2)
  (-)-Lariciresinol + NADP+ <=> (-)-Pinoresinol + NADPH + H+ (R10227, EC 1.23.1.3)
  (+)-Secoisolariciresinol + NADP+ <=> (-)-Lariciresinol + NADPH + H+ (R10228, EC 1.23.1.4)
  Agroclavine + NADP+ <=> 6,8-Dimethyl-6,7,8,9-tetradehydroergoline + NADPH + H+ (R10229, EC 1.5.1.46)
  5alpha-Androstane-3,17-dione + NADP+ <=> Androstenedione + NADPH + H+ (R10242, EC 1.3.1.22)
  Coniferyl acetate + NADPH + H+ <=> Eugenol + NADP+ + Acetate (R10248, EC 1.1.1.318)
  Coumaryl acetate + NADPH + H+ <=> Chavicol + NADP+ + Acetate (R10249, EC 1.1.1.318)
  Coumaryl acetate + NADPH + H+ <=> Isochavicol + Acetate + NADP+ (R10289, EC 1.1.1.319)
  (1'S)-Averantin + NADP+ <=> Norsolorinic acid + NADPH + H+ (R10309, EC 1.1.1.349)
  2,3-Bis-(O-phytanyl)-sn-glycerol 1-phosphate + 8 NADP+ <=> 2,3-Bis-(O-geranylgeranyl)-sn-glycerol 1-phosphate + 8 NADPH + 8 H+ (R10326, EC 1.3.1.101)
  3-Geranylgeranylindole + Oxygen + NADPH + H+ <=> 10,11-Epoxy-3-geranylgeranylindole + NADP+ + H2O (R10350, EC 1.14.13.-)
  Emindole SB + Oxygen + NADPH + H+ <=> 14,15-Epoxyemindole SB + NADP+ + H2O (R10351, EC 1.14.13.-)
  Paspaline B + NADPH + H+ + Oxygen <=> 12-Demethyl-11,12-dehydropaspaline + NADP+ + H2O + Formate (R10356, EC 1.14.13.-)
  12-Demethyl-11,12-dehydropaspaline + Oxygen + NADPH + H+ <=> beta-PC-M6 + NADP+ + H2O (R10357, EC 1.14.13.-)
  beta-PC-M6 + Oxygen + NADPH + H+ <=> 13-Desoxypaxilline + NADP+ + 2 H2O (R10358, EC 1.14.13.-)
  13-Desoxypaxilline + NADPH + H+ + Oxygen <=> Paxilline + NADP+ + H2O (R10359, EC 1.14.13.-)
  13-Desoxypaxilline + NADPH + Oxygen + H+ <=> Paspalicine + NADP+ + 2 H2O (R10361)
